calonectrin biosynthesis (MetaCyc pathway; reactions matched in BKMS-react)

- trichodiene synthase (EC 4.2.3.6): (2E,6E)-farnesyl diphosphate = trichodiene + diphosphate
   note: natural substrates
   ids: KEGG R02306; MetaCyc TRICHODIENE-SYNTHASE-RXN; BRENDA BR48313
-  (EC 1.14.14): trichodiene + reduced [NADPH-hemoprotein reductase] + dioxygen = 2-hydroxytrichodiene + oxidized [NADPH-hemoprotein reductase] + H2O
   note: natural substrates, generic, protein
   ids: MetaCyc RXN-17029
-  (EC 1.14.14): 2-hydroxytrichodiene + reduced [NADPH-hemoprotein reductase] + dioxygen = 12,13-epoxy-9,10-trichoene-2-ol + oxidized [NADPH-hemoprotein reductase] + H2O
   note: natural substrates, generic, protein
   ids: MetaCyc RXN-17030
-  (EC 1.14.14): 12,13-epoxy-9,10-trichoene-2-ol + reduced [NADPH-hemoprotein reductase] + dioxygen = isotrichodiol + oxidized [NADPH-hemoprotein reductase] + H2O
   note: natural substrates, generic, protein
   ids: MetaCyc RXN-17031
-  (EC 1.14.14): isotrichodiol + reduced [NADPH-hemoprotein reductase] + dioxygen = isotrichotriol + oxidized [NADPH-hemoprotein reductase] + H2O
   note: natural substrates, generic, protein
   ids: MetaCyc RXN-17032
-  (EC 1.14.14): isotrichodermin + reduced [NADPH-hemoprotein reductase] + dioxygen = 15-decalonectrin + oxidized [NADPH-hemoprotein reductase] + H2O
   note: natural substrates, generic, protein
   ids: MetaCyc RXN-17036
-  (EC 2.3.1): isotrichodermol + acetyl-CoA = isotrichodermin + coenzyme A
   note: natural substrates
   ids: MetaCyc RXN-17035
-  (EC 2.3.1): 15-decalonectrin + acetyl-CoA = calonectrin + coenzyme A
   note: natural substrates
   ids: MetaCyc RXN-17037
- no enzyme assigned: isotrichotriol + H2O = trichotriol
   note: natural substrates
   ids: MetaCyc RXN-17033
- no enzyme assigned: trichotriol = isotrichodermol + H2O
   note: natural substrates
   ids: MetaCyc RXN-17034
Gene names in square brackets are Swiss-Prot proteins with that EC number.